L-lysine biosynthesis via DAP pathway in Sodalis glossinidius (strain morsitans)

Class: Amino-acid biosynthesis

Sub-pathway: (S)-tetrahydrodipicolinate from L-aspartate
Step 3 of 4: 4-hydroxy-tetrahydrodipicolinate synthase, gene dapA (SG1726), UniProt Q2NS74, EC 4.3.3.7
  L-aspartate 4-semialdehyde + pyruvate = (2S,4S)-4-hydroxy-2,3,4,5-tetrahydrodipicolinate + H2O + H(+) [RHEA:34171]
  Location: Cytoplasm
  Function: Catalyzes the condensation of (S)-aspartate-beta-semialdehyde [(S)-ASA] and pyruvate to 4-hydroxy-tetrahydrodipicolinate (HTPA).
  Evidence for the pathway: by sequence model
Step 4 of 4: 4-hydroxy-tetrahydrodipicolinate reductase, gene dapB (SG0418), UniProt Q2NVY2, EC 1.17.1.8
  (S)-2,3,4,5-tetrahydrodipicolinate + NAD(+) + H2O = (2S,4S)-4-hydroxy-2,3,4,5-tetrahydrodipicolinate + NADH + H(+) [RHEA:35323]
  (S)-2,3,4,5-tetrahydrodipicolinate + NADP(+) + H2O = (2S,4S)-4-hydroxy-2,3,4,5-tetrahydrodipicolinate + NADPH + H(+) [RHEA:35331]
  Location: Cytoplasm
  Function: Catalyzes the conversion of 4-hydroxy-tetrahydrodipicolinate (HTPA) to tetrahydrodipicolinate.
  Evidence for the pathway: by sequence model

Sub-pathway: LL-2,6-diaminopimelate from (S)-tetrahydrodipicolinate (succinylase route)
Step 1 of 3: 2,3,4,5-tetrahydropyridine-2,6-dicarboxylate N-succinyltransferase, gene dapD (SG1946), UniProt Q2NRK4, EC 2.3.1.117
  (S)-2,3,4,5-tetrahydrodipicolinate + succinyl-CoA + H2O = (S)-2-succinylamino-6-oxoheptanedioate + CoA [RHEA:17325]
  Location: Cytoplasm
  Evidence for the pathway: by sequence model
Step 3 of 3: Succinyl-diaminopimelate desuccinylase, gene dapE (SG1718), UniProt Q2NS82, EC 3.5.1.18
  N-succinyl-(2S,6S)-2,6-diaminopimelate + H2O = (2S,6S)-2,6-diaminopimelate + succinate [RHEA:22608]
  Cofactors: Zn(2+), Co(2+)
  Function: Catalyzes the hydrolysis of N-succinyl-L,L-diaminopimelic acid (SDAP), forming succinate and LL-2,6-diaminopimelate (DAP), an intermediate involved in the bacterial biosynthesis of lysine and meso-diaminopimelic acid, an essential component of bacterial cell walls.
  Evidence for the pathway: by sequence model

Sub-pathway: DL-2,6-diaminopimelate from LL-2,6-diaminopimelate
Step 1 of 1: Diaminopimelate epimerase, gene dapF (SG2346), UniProt Q2NQF4, EC 5.1.1.7
  (2S,6S)-2,6-diaminopimelate = meso-2,6-diaminopimelate [RHEA:15393]
  Location: Cytoplasm
  Function: Catalyzes the stereoinversion of LL-2,6-diaminopimelate (L,L-DAP) to meso-diaminopimelate (meso-DAP), a precursor of L-lysine and an essential component of the bacterial peptidoglycan.
  Evidence for the pathway: by sequence model
